Pathway figure: Targeting O-GlcNAcylation to overcome resistance to anti-cancer therapies
Paper: Targeting O-GlcNAcylation to overcome resistance to anti-cancer therapies. Ninon Very, et al. Front Oncol. 2022;12:960312. PMC9428582, F2
Text mining of the figure suggests these Homo sapiens genes: FBL, OGT, TFRC, FTH1, HMOX1, SLC29A1, SNAR-E, PGM3, EGFR, CLU

Caption: O-GlcNAcylation and anti-cancer chemotherapies. O-GlcNAcylation modulates cancer cell response to 5-FU, cisplatin, gemcitabine, doxorubicin and erastin/RSL3 chemotherapies. Green and red arrows indicate respectively activation and inhibition of protein targeted by O-GlcNAcylation. The gray color indicates that the protein is inactivated/absent or that the cellular mechanism is not taking place.5-FU, 5-fluorouracil; BiP, Binding immunoglobulin Protein; CDDP, cis-diaminedichloroplatinium(II); CHOP, C/EBP Homologous Protein; CLU, Clusterin; dUMP, deoxyuridine monophosphate; dT, deoxythymidine; dTMP, dT monophosphate; EGFR, Epidermal Growth Factor Receptor; ER, endoplasmic reticulum; FBL, Fibrillarin; FTH1, Ferritin Heavy chain 1; FdUMP, fluorodUMP; FUdR, fluorodeoxyuridine; HBP, Hexosamine Biosynthetic Pathway; HCF-1, Host Cell Factor-1; HMOX1, Heme Oxygenase-1; HO-1, Heme Oxygenase-1; HSP27, Heat Shock Protein 27 kD; IRE1α, Inositol-Requiring Enzyme 1α; NF-κB, Nuclear Factor-Kappa B; NRF2, Nuclear factor erythroid-2-Related Factor 2; OGT, O-GlcNAc Transferase; PERK, Protein kinase RNA-like Kinase; PGM3, Phosphoacetylglucosamine Mutase 3; PI3K, Phosphatidylinositol 3-Kinase; Polη, DNA Polymerase η; pVHL, von Hippel-Lindau protein; ROS, reactive oxygen species; RSL3, Ras-selective lethal small molecule 3; sCLU, secretory CLU; SLC29A1, Solute Carrier family 29 member 1; SNAP, Synaptosomal Associated Protein; SNARE, Soluble N-ethylmaleimide-sensitive-factor Attachment protein Receptor; TET1, Tet methylcytosine dioxygenase 1; TfR1, Transferrin Receptor 1; TFRC, Transferrin Receptor; Thr, threonine; TK, Thymidine Kinase; TLS, translesion DNA synthesis; TP, Thymidine Phosphorylase; TS, Thymidylate Synthase; UDP-GlcNAc, uridine disphosphate N-acetylglucosamine; UPR, unfolded protein response; XBP, AKT/X-Box Binding Protein; YAP, Yes-Associated Protein.
